3,5,6-trichloropyridin-2-ol monooxygenase
Rhea reaction RHEA:22264

Enzyme classification: EC 1.14.14.172, 3,5,6-trichloropyridin-2-ol monooxygenase
Equation: 3,5,6-trichloropyridin-2-ol + FADH2 + O2 = 3,6-dichloropyridine-2,5-dione + FAD + chloride + H2O + 2 H(+)
Left side:
- 3,5,6-trichloropyridin-2-ol [3,5,6-trichloro-2-pyridinol]: CHEBI:143794; formula C5H2Cl3NO, charge 0; SMILES Oc1nc(Cl)c(Cl)cc1Cl
- FADH2 [FADH2(2−)]: CHEBI:58307; formula C27H33N9O15P2, charge -2; SMILES Cc1cc2c(cc1C)N(C[C@H](O)[C@H](O)[C@H](O)COP(=O)([O-])OP(=O)([O-])OC[C@H]1O[C@@H](n3cnc4c(N)ncnc43)[C@H](O)[C@@H]1O)c1[nH]c(=O)[nH]c(=O)c1N2
- O2 [dioxygen]: CHEBI:15379; formula O2, charge 0; SMILES O=O
Right side:
- 3,6-dichloropyridine-2,5-dione: CHEBI:144868; formula C5HCl2NO2, charge 0; SMILES O=C1C=C(Cl)C(=O)N=C1Cl
- FAD [FAD(3−)]: CHEBI:57692; formula C27H30N9O15P2, charge -3; SMILES Cc1cc2nc3c(=O)[n-]c(=O)nc-3n(C[C@H](O)[C@H](O)[C@H](O)COP(=O)([O-])OP(=O)([O-])OC[C@H]3O[C@@H](n4cnc5c(N)ncnc54)[C@H](O)[C@@H]3O)c2cc1C
- chloride: CHEBI:17996; formula Cl, charge -1; SMILES [Cl-]
- H2O [water]: CHEBI:15377; formula H2O, charge 0; SMILES O
- 2 x H(+) [hydron]: CHEBI:15378; formula H, charge 1; SMILES [H+]
Reaction SMILES (left to right): OC1=C(Cl)C=C(Cl)C(Cl)=N1.CC1=CC2=C(C=C1C)N(C[C@H](O)[C@H](O)[C@H](O)COP(=O)([O-])OP(=O)([O-])OC[C@H]1O[C@@H](N3C=NC4=C3N=CN=C4N)[C@H](O)[C@@H]1O)C1=C(N2)C(=O)NC(=O)N1.O=O>>O=C1C=C(Cl)C(=O)N=C1Cl.CC1=CC2=C(C=C1C)N(C[C@H](O)[C@H](O)[C@H](O)COP(=O)([O-])OP(=O)([O-])OC[C@H]1O[C@@H](N3C=NC4=C3N=CN=C4N)[C@H](O)[C@@H]1O)C1=NC(=O)[N-]C(=O)C1=N2.[Cl-].[H]O[H].[H+].[H+]
Status: approved, chemically balanced.
Cross-references: MetaCyc RXN-20730

Enzymes curated in Swiss-Prot (1 proteins, 1 organisms):
- Ralstonia sp: tcpA, 3,5,6-trichloropyridin-2-ol monooxygenase (L7VFL7; physiological direction left-to-right; curator inference; PMID:24056464)

Literature: PMID:24056464, PMID:30721044
